Type: protein
Organism: Homo sapiens

Targets:
1. [this protein] up-regulates CDC42 as a guanine nucleotide exchange factor. PMID 16314529
2. [this protein] up-regulates RAC1 as a guanine nucleotide exchange factor. PMID 16314529
3. [this protein] up-regulates RHOA as a guanine nucleotide exchange factor. PMID 16314529
4. [this protein] up-regulates the activity of RHOA as a guanine nucleotide exchange factor. PMID 32203420

Regulator: ARHGEF25
Identifier: Q86VW2
Protein name: Rho guanine nucleotide exchange factor 25